Antiatherogenic Effects of Quercetin in the THP-1 Macrophage Model In Vitro, With Insights Into Its Signaling Mechanisms Using In Silico Analysis
Antiatherogenic Effects of Quercetin in the THP-1 Macrophage Model In Vitro, With Insights Into Its Signaling Mechanisms Using In Silico Analysis. Etimad A. Huwait, et al. Front Pharmacol. 2021;12:698138. PMC8353397, F10

Ingenuity pathway analysis of genes/molecules linked to NF-κB signaling regulated by quercetin.

Possible Homo sapiens genes, matched automatically to the figure's text: ZAP70, TRADD, NGF, HDAC1, HDAC2, LTA
